MNXR163675: reaction in the MetaNetX namespace

Reaction: (E)-coniferol = (-)-pinoresinol
Not balanced or not checked.
Compounds:
- (E)-coniferol (MNXM880; chebi:17745), C10H12O3, charge 0, SMILES COC1=CC(/C=C/CO)=CC=C1O
- (-)-pinoresinol (MNXM9365; chebi:67245), C20H22O6, charge 0, SMILES COC1=CC([C@@H]2OC[C@@H]3[C@H]2CO[C@H]3C2=CC(OC)=C(O)C=C2)=CC=C1O

The same reaction in each source database:
- KEGG R12145: Coniferyl alcohol <=> (-)-Pinoresinol
